Pathway figure: The hedgehog signaling pathway
Paper: Protective actions of vitamin D in UVB induced skin cancer. Daniel D. Bikle. Photochem Photobiol Sci. ;11(12):10.1039/c2pp25251a. PMC3501582, F2
Possible Homo sapiens genes, matched automatically to the figure's text: SHH, PTCH1, SMO, GLI1

Caption: The hedgehog signaling pathway. In the absence of Shh, Ptch 1 suppresses signaling by smoothened (Smo). Binding of Shh to Ptch 1 relieves this inhibition. Activation of Smo leads to the activation and translocation of transcription factors of the Gli family into the nucleus, with subsequent changes in gene expression.
